Caption: Plasmid maps and workflows of the Cas12a-based genetic toolkit for Group B Streptococcus. The two shuttle vectors—pGBSedit (encoding wild-type Cas12a) and pGBScrispri (encoding catalytically inactive dCas12a)—carry a Pxyl/tet-inducible promoter upstream of the cas12a/dcas12a gene, a constitutive TetR repressor, and an Esp3I-flanked protospacer insertion site; pGBSedit also includes a unique XhoI site for cloning homology arms. Three experimental protocols are illustrated: (1) homology-directed repair mutagenesis, in which an editing template directs precise genomic insertions or deletions followed by anhydrotetracycline (aTC) selection; (2) template-less mutagenesis, where Cas12a-induced double-strand breaks are repaired via the native alternative end-joining pathway to generate variable indels; and (3) inducible CRISPR interference, in which dCas12a binding to the target locus upon aTC induction leads to targeted gene knockdown
Paper: A Cas12a Toolbox for Rapid and Flexible Group B Streptococcus Genomic Editing and CRISPRi. GH Hillebrand, et al. bioRxiv. 2025 Jun 24;124(5). PMC12262448, F1
Pathway figure: Design and workflow of the Cas12a-based GBS genetic toolkit
